Automatic matches of the figure's words to Homo sapiens gene names (unchecked): FAS, RXRA, PPARA, FAAH, NAAA

Caption: A). FABP1, not detectable in brain, binds and enhances uptake of arachidonic acid (ARA) translocated by fatty acid translocase protein (FATP) in the plasma membrane in cultured cells and likely also in hepatocytes. Within hepatocytes the FABP1 may facilitate transport/targeting of bound ARA to endoplasmic reticulum for incorporation into phospholipids from which AEA and 2-AG are subsequently derived. B) Alternately, FABP1 mediated hepatic uptake may diminish plasma availability for ARA for uptake and conversion into phospholipids from which AEA and 2-AG are derived in brain. Most brain ARA is derived from plasma and rapid hepatic ARA clearance accounts for nearly 50% of ARA removal from the blood. C) By binding other non-ARA containing N-acylethanolamides and 2-monoacylglycerols (EC*s) such as oleoylethanolamide (OEA), palmitoylethanolamide(PEA), 2-oleoylglycerol (2-OG), or 2-palmitoylglycerol (2-PG), FABP1 may influence their synthesis release at the endoplasmic reticulum, transport for efflux at the plasma membrane, re-uptake from the plasma membrane, and targeting for degradation in the endoplasmic reticulum analogous to those of AEA and 2-AG (). D) By binding other EC*s, FABP1 may exert effects on the SREBP1 lipogenic and PPARα oxidative pathways opposite to those of AEA and 2-AG (). For example, the EC* ligands may exert their effects through G protein-coupled receptors other than CB1/CB2 (GPCR*s). For instance, OEA is known to suppress the SREBP1 pathway to reduce lipogenesis while enhancing lipolysis and fatty acid oxidation through the PPARα pathway, likely through activation of GPR119 (–, ). Conversely, FABP1 transports bound ARA and/or EC* into the nucleus for interaction with and induction of PPARα.
Paper: Fatty acid binding protein-1 (FABP1) and the human FABP1 T94A Variant: Roles in the Endocannabinoid System and Dyslipidemias. Friedhelm Schroeder, et al. Lipids. ;51(6):655-676. PMC5408584, F5
Pathway figure: Fatty acid binding protein-1 (FABP1) and the human FABP1 T94A Variant: Roles in the Endocannabinoid System and Dyslipidemias
